Kinetic measurements of one enzymatic reaction
Artemisia annua: R-linalool synthase (EC 4.2.3.26), QH1 (Q9SPN0). Source: (3R)-Linalool synthase from Artemisia annua L.: cDNA isolation, characterization, and wound induction (PMID 10562427).
  - forward direction; cofactor Mg2+
  values for mutant QH1T (truncated N-terminal plastidial-targeting sequence), pH 7.0, 30.0 °C: Km(Geranyl diphosphate) 6.4e-05 M, Km(Mg2+) 0.0046 M

Reaction: H2O + Geranyl diphosphate <-> Diphosphate + (-)-Linalool (SABIO-RK)